N-(4-cyanophenyl)-2-(4-(2,3,6,7-tetrahydro-2,6-dioxo-1,3-dipropyl-1H-purin-8-yl)-phenoxy)acetamide
Homo sapiens, Comparative Toxicogenomics Database, MeSH C423842

Interactions in context:
- N-(4-cyanophenyl)-2-(4-(2,3,6,7-tetrahydro-2,6-dioxo-1,3-dipropyl-1H-purin-8-yl)-phenoxy)acetamide inhibits the reaction [Adenosine-5'-(N-ethylcarboxamide) results in increased expression of CXCL8 protein] (PMID 23266380)
